HrcA - Clostridia-2
Clostridia-2, RegPrecise 3

Biological process: Heat shock response
Effector: Heat shock
Regulator family: HrcA
Regulator type: Transcription factor
Regulation mode: repressor
Genomes: Clostridium difficile 630 (5 genes); Clostridium bartlettii DSM 16795 (7 genes); Clostridium hiranonis DSM 13275 (4 genes)
Most common sites: TTAGCACTCGAACTTAGTGAGTGCTAA, TTAGCACTCTATTAGATAGAGTGATAA, TTAGCACTCTCCTATTGACAGTGCTAA, TTAGCACTCGATAACTTAGAGTGCTAA, TTAGCACTCGAAAATAGTGAGTGCTAA, TTAGCACTCTTACTTAAAGAGTGATAA

Regulated gene orthologs, most conserved first:
- hrcA (Heat-inducible transcription repressor HrcA): 3 of 3 genomes (CD2463, CLOBAR_02734, CLOHIR_02043)
- grpE (Heat shock protein GrpE): 3 of 3 genomes (CD2462, CLOBAR_02733, CLOHIR_02044)
- groES (Heat shock protein 60 family co-chaperone GroES): 3 of 3 genomes (CD0193, CLOBAR_00663, CLOHIR_00054)
- groEL (Heat shock protein 60 family chaperone GroEL): 3 of 3 genomes (CD0194, CLOBAR_00662, CLOHIR_00055)
- dnaK (Chaperone protein DnaK): 2 of 3 genomes (CD2461, CLOBAR_02732)
- COG0071 (Molecular chaperone (small heat shock protein)): 1 of 3 genomes (CLOBAR_00615)
